# hsa-miR-1825

Organism: Mus musculus
Source: miRTarBase
Content: experimentally tested microRNA to target interactions; genes are those of the organism named

Weak evidence from HITS-CLIP聽, PMID 24038734 (1):
Map1b
